Hs6st1 (MGI:MGI:1354958)
Organism: Mus musculus
Type: Gene Ontology causal activity model

Annotated activities:
- Hs6st1 has heparan sulfate 6-sulfotransferase activity [direct assay: PMID 10644753]
- Hs6st1 acts causally upstream of or within angiogenesis [mutant phenotype: PMID 17405882]
- Hs6st1 acts causally upstream of or within heparan sulfate proteoglycan biosynthetic process (occurs in lung) [mutant phenotype: PMID 17405882]
- Hs6st1 acts causally upstream of or within lung alveolus development (results in development of lung alveolus) [mutant phenotype: PMID 17405882]
- Hs6st1 acts causally upstream of or within labyrinthine layer blood vessel development (results in development of extraembryonic vascular system) [mutant phenotype: PMID 17405882]
- Hs6st1 acts causally upstream of or within heparan sulfate proteoglycan biosynthetic process (occurs in metanephros) [mutant phenotype: PMID 17405882]
- Hs6st1 acts causally upstream of or within heparan sulfate proteoglycan biosynthetic process [direct assay: PMID 10644753]